EC 3.4.14.4: dipeptidyl-peptidase III (BRENDA) (part 1 of 3)
Reaction: release of an N-terminal dipeptide from a peptide comprising four or additional information residues, with broad specificity. Also acts on dipeptidyl 2-naphthylamides.
Class: Hydrolases > Acting on peptide bonds (peptidases) > Dipeptidyl-peptidases and tripeptidyl-peptidases
Synonyms: dipeptidyl-peptide hydrolase, peptidase, dipeptidyl, III, dipeptidyl aminopeptidase III, dipeptidylpeptidase III, enkephalinase B, dipeptidyl arylamidase III, red cell angiotensinase, dipeptidyl peptidase III, DPP III, dipeptidyl-peptidase III, DPPIII, DPP-III, DPP-3, dipeptdiyl peptidase III, BT_1846, PG_0317, Cabys_2252, DPP3, PHYPA_007037, NUDT3

McDonald, J.K.; Schwabe, C. Dipeptidyl aminopeptidase III (EC 3.4.14.-) (1977), Proteinases in Mammalian Cells and Tissues (Barrett, A. J. , ed. ), , 361-364.
Organisms: Bos taurus, Rattus norvegicus
Substrates and products: angiotensin II + H2O -> Asp-Arg + Val-Tyr + Ile-His + Pro-Phe [Rattus norvegicus, Bos taurus]; polypeptides having unsubstituted N-termini, Gly4, Glu4, tripeptides and bonds involving proline are resistant [Bos taurus]
Inhibitors (-): EDTA [Bos taurus, Rattus norvegicus]
Localisation: cytosol [Rattus norvegicus]
Source tissue: hypophysis [Rattus norvegicus, Bos taurus]; tissue distribution [Rattus norvegicus]; pancreas [Rattus norvegicus]

Alba, F.; Arenas, J.C.; Lopez, M.A. Properties of rat brain dipeptidyl aminopeptidases in the presence of detergents (1995), Peptides, 16, 325-329.
Organisms: Rattus norvegicus
Substrates and products: Arg-Arg-2-naphthylamide + H2O -> Arg-Arg + 2-naphthylamine
Localisation: cytosol; membrane
Source tissue: brain

Shimamori, Y.; Watanabe, Y.; Fujimoto, Y. Human placental dipeptidyl aminopeptidase III: Hydrolysis of enkephalins and its stimulation by cobaltus ions (1988), Biochem. Med. Metab. Biol., 40, 305-310.
Organisms: Homo sapiens
Substrates and products: Arg-Arg-2-naphthylamide + H2O -> Arg-Arg + 2-naphthylamine; Arg-Arg-4-methoxy-2-naphthylamide + H2O -> Arg-Arg + 4-methoxy-2-naphthylamine; Leu-enkephalin + H2O -> Tyr-Gly + Gly-Phe-Leu
Metals and ions: Co2+ (increase of activity)
Inhibitors (-): 5,5'-dithiobis(2-nitrobenzoate); p-chloromercuribenzoate (not with Leu-enkephalin as substrate)
KM: 0.081 mM for Leu-enkephalin; 0.22 mM for Leu-enkephalin (with Co2+)
Source tissue: placenta
pH optimum: 7.5 (substrate Leu-enkephalin); 9 (substrate Arg-Arg-p-nitroanilide or Arg-Arg-2-naphthylamide)
pH range: 5-9 (depending on substrate)
Purification: partial

Vanha-Perttula, T. Dipeptidyl peptidase III and alanyl aminopeptidase in the human seminal plasma: Origin and biochemical properties (1988), Clin. Chim. Acta, 177, 179-196.
Organisms: Homo sapiens
Substrates and products: Ala-Arg-2-naphthylamide + H2O -> Ala-Arg + 2-naphthylamine; Arg-Arg-2-naphthylamide + H2O -> Arg-Arg + 2-naphthylamine
Metals and ions: Co2+ (increase of activity)
Inhibitors (-): 1,10-phenanthroline; bis-p-nitrophenyl phosphate; Cd2+; Cu2+; diisopropylfluorophosphate; EDTA; Hg2+; Pb2+; Phenylmethanesulfonylfluoride; Zn2+
Specific activity: 84.9 µmol/min/mg
Source tissue: seminal plasma
Molecular weight: 80000-86000 Da (gel filtration); 80000-86000 Da (non-denaturing PAGE)
pH optimum: 8.5-9
Thermal stability: 55 °C (complete inactivation)

Abramic, M.; Zubanovic, M.; Vitale, L. Dipeptidyl peptidase III from human erythrocytes (1988), Biol. Chem. Hoppe-Seyler, 369, 29-38.
Organisms: Homo sapiens
Substrates and products: Ala-Ala-2-naphthylamide + H2O -> Ala-Ala + 2-naphthylamine; angiotensin II + H2O -> Asp-Arg + Val-Tyr + Ile-His + Pro-Phe; Arg-Arg-2-naphthylamide + H2O -> Arg-Arg + 2-naphthylamine; Met-Arg-Phe-Ala + H2O -> Met-Arg + Phe-Ala; hydrolysis depending on type of amino acid and chain length
Metals and ions: Co2+ (increase of activity); Zn2+ (slight activation)
Inhibitors (-): Cu2+; EDTA; Ni2+; p-hydroxymercuribenzoate (reactivation by reduced glutathione or mercaptoethanol)
KM: 0.0077 mM for Arg-Arg-2-naphthylamide
Specific activity: 21 µmol/min/mg
Localisation: cytosol
Source tissue: erythrocyte
Subunits: monomer (1 * ?, SDS-PAGE); monomer (1 * ?, PHAST-system gradient PAGE)
Molecular weight: 80000-86000 Da (gel filtration)
pH optimum: 7.3-8 (substrate angiotensin II)
Temperature optimum: 40 °C
pH stability: 6.7-9
Thermal stability: sensitive to freezing; 40 °C (inactivation above)
Storage: -10°C, 50 mM sodium phosphate buffer, pH 6.8, 1 mM mercaptoethanol, 0.5 M NaCl, 40% glycerol, 1 year

Inaoka, Y.; Tamaoki, H. Purification and characterization of enkephalinase B from rat brain membrane (1987), Biochim. Biophys. Acta, 925, 27-35.
Organisms: Rattus norvegicus
Substrates and products: angiotensin II + H2O -> Asp-Arg + Val-Tyr + Ile-His + Pro-Phe; Gly-Gly-Phe-Leu + H2O -> ?; Met-enkephalin + H2O -> ?; hydrolysis depending on type of amino acid and chain length; Trp-Met-Asp-Phe-NH2 + H2O -> ?; Tyr-Gly-Gly-Phe + H2O -> Tyr-Gly + Gly-Phe; Tyr-Gly-Gly-Phe-Leu + H2O -> Tyr-Gly + Gly-Phe-Leu
Metals and ions: Co2+ (increase of activity)
Inhibitors (-): 1,10-phenanthroline; EDTA; p-hydroxymercuribenzoate; Propioxanthin A and B
KM: 0.053 mM for Met-enkephalin
kcat: 13.2 s-1 for Tyr-Gly-Gly-Phe-Leu; 50 s-1 for Gly-Gly-Phe-Leu; 167 s-1 for Trp-Met-Asp-Phe-NH2
Localisation: membrane
Source tissue: brain
Subunits: monomer (1 * ?, SDS-PAGE)
Molecular weight: 80000-86000 Da (gel filtration)
pH optimum: 6-6.5 (substrate Met-enkephalin)
pH stability: 6.5-8
Thermal stability: 4-40 °C

Chan., S.A.T.; Jones, T.H.D.; Sweeney, J.P.; Toursarkissian, K. Partial purification and characterization of dipeptidyl-aminopeptidase III from Dictostelium discoideum (1987), Exp. Mycol., 11, 27-35.
Organisms: Dictyostelium discoideum
Substrates and products: Arg-Arg-2-naphthylamide + H2O -> Arg-Arg + 2-naphthylamine
Inhibitors (-): 2-mercaptoethanol; angiotensins; Arg-Arg; p-chloromercuribenzoate; Tyr-Arg; Tyr-Tyr
Molecular weight: 158000 Da (gel filtration)
pH optimum: 10.2
Stability: purified enzyme unstable
Purification: partial

Shimamori, Y.; Watanabe, Y.; Fujimoto, Y. Purification and characterization of dipeptidyl aminopeptidase III from human placenta (1986), Chem. Pharm. Bull., 34, 3333-3340.
Organisms: Homo sapiens
Substrates and products: Ala-Arg-2-naphthylamide + H2O -> Ala-Arg + 2-naphthylamine; Arg-Arg-2-naphthylamide + H2O -> Arg-Arg + 2-naphthylamine; Leu-Gly-2-naphthylamide + H2O -> Leu-Gly + 2-naphthylamine
Inhibitors (-): 5,5'-dithiobis(2-nitrobenzoate) (reactivation by DTT or 2-mercaptoethanol); EDTA; Ni2+; Zn2+
KM: 0.038 mM for Arg-Arg-2-naphthylamide
Source tissue: placenta
Subunits: monomer (1 * ?, SDS-PAGE)
Molecular weight: 80000-86000 Da (gel filtration)
pH optimum: 9 (substrate Arg-Arg-p-nitroanilide or Arg-Arg-2-naphthylamide)
Storage: -80°C

Nishikiori, T.; Kawahara, F.; Naganawa, H.; Muraoka, Y.; Aoyagi, T.; Umezawa, H. Production of acetyl-L-leucyl-L-argininal, inhibitor of dipeptidyl aminopeptidase III by bacteria (1984), J. Antibiot., 37, 680-681.
Organisms: Rattus norvegicus
Inhibitors (-): Acetyl-L-Leu-L-arginal
Source tissue: tissue distribution; pancreas

Lee, C.M.; Snyder, S.H. Dipeptidyl-aminopeptidase III of rat brain. Selective affinity for enkephalin and angiotensin (1982), J. Biol. Chem., 257, 12043-12050.
Organisms: Rattus norvegicus
Substrates and products: Arg-Arg-4-methoxy-2-naphthylamide + H2O -> Arg-Arg + 4-methoxy-2-naphthylamine; Leu-enkephalin + H2O -> Tyr-Gly + Gly-Phe-Leu; Lys-Ala-4-methoxy-2-naphthylamide + H2O -> Lys-Ala + 4-methoxy-2-naphthylamine; hydrolysis depending on type of amino acid and chain length
Inhibitors (-): Arg-Arg; iodoacetamide; N-ethylmaleimide; p-chloromercuribenzoate; Tyr-Arg; Tyr-Tyr
KM: 0.0057 mM for Leu-enkephalin; 0.022 mM for Arg-Arg-4-methoxy-2-naphthylamide
Localisation: cytosol
Source tissue: brain (regional distribution)
Molecular weight: 80000-86000 Da (gel filtration)
pH optimum: 9 (substrate Arg-Arg-p-nitroanilide or Arg-Arg-2-naphthylamide)
pH range: 6.5-10.5 (more than 15% of maximal activity)
Thermal stability: 50 °C (5 min, 60% activity); 75 °C (5 min, 10% activity)

Jones, T.H.D.; Kapralou, A. A rapid assay for dipeptidyl aminopeptidase III in human erythrocytes (1982), Anal. Biochem., 119, 418-423.
Organisms: Homo sapiens
Specific activity: assay method
Source tissue: erythrocyte

Swanson, A.A; Albers-Jackson, B.; McDonald, J.K. Mammalian lens dipeptidyl aminopeptidase III (1978), Biochem. Biophys. Res. Commun., 84, 1151-1159.
Organisms: Bos taurus
Substrates and products: polypeptides having unsubstituted N-termini, Gly4, Glu4, tripeptides and bonds involving proline are resistant
Inhibitors (-): 2-mercaptoethanol; Arg-Arg-2-naphthylamide (above 0.1 mM); EDTA; p-Chlorophenylsulfonate; puromycin; Zn2+
Source tissue: lens
Thermal stability: 37-40 °C (up to); 45 °C (4 min, 81% activity); 55 °C (complete inactivation)

Fukasawa, K.; Fukasawa, K.M.; Kanai, M.; Fujii, S.; Hirose, J.; Harada, M. Dipeptidyl peptidase III is a zinc metallo-exopeptidase (1998), Biochem. J., 329, 275-282.
Organisms: Homo sapiens
Substrates and products: Arg-Arg-2-naphthylamide + H2O -> Arg-Arg + 2-naphthylamine; Lys-Ala-2-naphthylamide + H2O -> Lys-Ala + 2-naphthylamine
Metals and ions: Zn2+ (contains 1 mol of Zn2+ per mol of enzyme)
Inhibitors (-): 3,4-dichloroisocoumarin; EDTA; p-chloromercuriphenylsulfonic acid
KM: 0.3 mM for Arg-Arg-2-naphthylamide
Specific activity: 14.2 µmol/min/mg
Source tissue: placenta
Variants: H450Y (no activity); H455Y (no activity); Q451A (no activity); Q451D (no activity); Q508A (no activity)
Subunits: monomer (1 * ?, SDS-PAGE)
Molecular weight: 93000 Da (gel filtration)
pH optimum: 8.8
Storage: -20°C, 50% glycerol, 1 year

Fukasawa, K.; Fukasawa, K.M.; Iwamoto, G.; Hirose, J.; Harada, M. The HELLGH motif of rat liver dipeptidyl peptidase III is involved in zinc coordination and the catalytic activity of the enzyme (1999), Biochemistry, 38, 8299-8303.
Organisms: Rattus norvegicus
Source tissue: liver
Purification: expressed in Escherichia coli

Huang, J.; Kim, J.; Ramamurthy, P.; Jones, T.H.D. The purification, specificity, and role of dipeptidyl peptidase III in Dictostelium discoideum (1992), Exp. Mycol., 16, 102-109.
Organisms: Dictyostelium discoideum
Substrates and products: Arg-Arg-2-naphthylamide + H2O -> Arg-Arg + 2-naphthylamine; Arg-Arg-4-methoxy-2-naphthylamide + H2O -> Arg-Arg + 4-methoxy-2-naphthylamine; Leu-Gly-2-naphthylamide + H2O -> Leu-Gly + 2-naphthylamine (no reaction)
Specific activity: 8.3 µmol/min/mg

Simaga, S.; Babic, D.; Osmak, M.; Ilic-Forko, J.; Vitale, L.; Milicic, D.; Abramic, M. Dipeptidyl peptidase III in malignant and non-malignant gynaecological tissue (1998), Eur. J. Cancer, 34, 399-405.
Organisms: Homo sapiens
Substrates and products: Arg-Arg-2-naphthylamide + H2O -> Arg-Arg + 2-naphthylamine
Source tissue: erythrocyte; female reproductive system (normal, benign and malignant)

Mazzocco, C.; Fukasawa, K.M.; Auguste, P.; Puiroux J. Characterization of a functionally expressed dipeptidyl aminopeptidase III from Drosophila melanogaster (2003), Eur. J. Biochem., 270, 3074-3082.
Organisms: Drosophila melanogaster
Substrates and products: Arg-Tyr-Leu-Pro-Thr + H2O -> Arg-Tyr + Leu-Pro-Thr; Arg-Tyr-Leu-Pro-Thr + H2O -> Arg-Tyr + Leu-Pro-Thr (i.e. proctolin)
Inhibitors (-): dynorphin; tynorphin (50% inhibition at 0.00062 mM)
KM: 0.004 mM for Arg-Tyr-Leu-Pro-Thr (25°C)
Localisation: cytosol; membrane; membrane (outer cell membrane)
Post-translational modification: no glycoprotein (six potential glycosylation sites, but no glycosylation detectable)
Subunits: x * 82000-86000, two protein bands, SDS-PAGE
Cloning: expression in Schneider S2 cells

Smyth, M.; O'Cuinn, G. Dipeptidyl aminopeptidase activities of guinea-pig brain (1994), Int. J. Biochem., 26, 913-921.
Organisms: Cavia porcellus
Localisation: cytosol; membrane
Source tissue: brain
pH optimum: 8.5

Lynn, K.R. The isolation and some properties of dipeptidyl peptidases II and III from porcine spleen (1991), Int. J. Biochem., 23, 47-50.
Organisms: Sus scrofa
Substrates and products: Arg-Arg-2-naphthylamide + H2O -> Arg-Arg + 2-naphthylamine
Inhibitors (-): diisopropylfluorophosphate
Specific activity: 3.6 µmol/min/mg
Source tissue: spleen
Subunits: dimer (2 * 44000, SDS-PAGE)
Molecular weight: 44000 Da (2 * 44000, SDS-PAGE); 66000 Da (gel filtration)

Hola-Jamriska, L.; Dalton, J.P.; Aaskow, J.; Brindley, P.J. Dipeptidyl peptidase I and III activities of adult schistosomes (1999), Parasitology, 118, 275-282.
Organisms: Schistosoma sp.
Protein: japonicum and mansoni
Substrates and products: Arg-Arg-2-naphthylamide + H2O -> Arg-Arg + 2-naphthylamine
Inhibitors (-): 1,10-phenanthroline; EDTA
pH optimum: 8.8

Sentrandreu, M.A.; Toldra, F. Biochemical properties of dipeptidyl peptidase III purified from porcine skeletal muscle. (1998), J. Agric. Food Chem., 46, 3977-3984.
Organisms: Sus scrofa
Substrates and products: Leu-enkephalin + H2O -> Tyr-Gly + Gly-Phe-Leu
Metals and ions: Co2+ (increase of activity)
Inhibitors (-): 3,4-dichloroisocoumarin; 5,5'-dithiobis(2-nitrobenzoate); Cd2+; Cu2+; Hg2+; p-chloromercuribenzoate; Tyr-Tyr; Zn2+
Specific activity: 1.6 µmol/min/mg
Source tissue: brain; skeletal muscle
pH optimum: 8
Temperature optimum: 40 °C
Thermal stability: 55 °C (complete inactivation)

Smyth, M.; O'Cuinn, G. Dipeptidyl aminopeptidase III of guinea-pig brain: Specificity for short oligopeptide sequences (1994), J. Neurochem., 63, 1439-1445.
Organisms: Cavia porcellus
Substrates and products: angiotensin II + H2O -> Asp-Arg + Val-Tyr + Ile-His + Pro-Phe; Arg-Arg-7-amido-4 methylcoumarin + H2O -> ?; enkephalin + H2O -> ?
Inhibitors (-): dithiothreitol; EDTA; Phenylmethanesulfonylfluoride; puromycin; Tyr-Tyr
KM: 0.055 mM for Arg-Arg-4-methylcoumarin 7-amide
Source tissue: brain
Subunits: monomer (1 * ?, SDS-PAGE)
Molecular weight: 80000-86000 Da (gel filtration)
pH optimum: 8.5

Watanabe, Y.; Kumagai, Y.; Fujimoto, Y. Presence of a dipeptidyl aminopeptidase III in Saccharomyces cerevisiae (1990), Chem. Pharm. Bull., 38, 246-248.
Organisms: Saccharomyces cerevisiae
Substrates and products: Ala-Ala-2-naphthylamide + H2O -> Ala-Ala + 2-naphthylamine; Ala-Arg-2-naphthylamide + H2O -> Ala-Arg + 2-naphthylamine; Arg-Arg-2-naphthylamide + H2O -> Arg-Arg + 2-naphthylamine; Leu-Gly-2-naphthylamide + H2O -> Leu-Gly + 2-naphthylamine; Lys-Ala-2-naphthylamide + H2O -> Lys-Ala + 2-naphthylamine
Metals and ions: Co2+ (increase of activity)
Inhibitors (-): 1,10-phenanthroline; 5,5'-dithiobis(2-nitrobenzoate); Cu2+; EDTA; Fe2+; Mg2+; Mn2+; Ni2+; p-chloromercuribenzoate; Zn2+
Specific activity: 0.096 µmol/min/mg
Localisation: cytosol
pH optimum: 8
pH range: 7.6-8

Li, Y.H.; Maeda, T.; Yamane, T.; Ohkubo, I. Alteration of rat dipeptidyl peptidase III by site-directed mutagenesis: Cysteine176 is a regulatory residue for the enzyme activity (2000), Biochem. Biophys. Res. Commun., 276, 553-558.
Organisms: Rattus norvegicus
Metals and ions: Zn2+ (one mole per mole of protein)
Inhibitors (-): N-ethylmaleimide (complete inhibition at 2 mM); p-chloromercuribenzoate (complete inhibition at 0.001 mM)
Variants: C147A (activity similar to wild type); C176A (25-35% of wild type activity, resistant against p-chloro-mercuri-benzoate and N-ethylmaleimide); C176E (no enzymic activity); C176G (no enzymic activity); C19A (activity similar to wild type); C509A (activity similar to wild type); C519A (activity similar to wild type); C654A (activity similar to wild type); C701A (activity similar to wild type)

Hirose, J.; Iwamoto, H.; Nagao, I.; Enmyo, K.; Sugao, H.; Kanemitu, N.; Ikeda, K.; Takeda, M.; Inoue, M.; Ikeda, T.; Matsuura, F.; Fukasawa, K.M.; Fukasawa, K. Characterization of the metal-substituted dipeptidyl peptidase III (rat liver) (2001), Biochemistry, 40, 11860-11865.
Organisms: Rattus norvegicus
Metals and ions: Co2+ (may substitue for Zn2+); Cu2+ (may substitue for Zn2+); spectral analysis of Zn2+-, Ni2+-, Cu2+-, Co2+-substituted enzyme; Ni2+ (may substitue for Zn2+); Zn2+
Cloning: expression in Escherichia coli
Purification: recombinant enzyme
Renaturation: incubation of apo-enzyme with Zn2+, Co2+, Ni2+ or Cu2+ completely recovers enzymic activity

Abramic, M.; Schleuder, D.; Dolovcak, L.; Schroder, W.; Strupat, K.; Sagi, D.; Peter-Katalini, J.; Vitale, L. Human and rat dipeptidyl peptidase III: biochemical and mass spectrometric arguments for similarities and differences (2000), Biol. Chem., 381, 1233-1243.
Organisms: Homo sapiens, Rattus norvegicus
Substrates and products: Ala-Ala-2-naphthylamide + H2O -> Ala-Ala + 2-naphthylamine (poor substrate) [Homo sapiens, Rattus norvegicus]; Arg-Arg-2-naphthylamide + H2O -> Arg-Arg + 2-naphthylamine [Homo sapiens, Rattus norvegicus]; Lys-Ala-4-methoxy-2-naphthylamide + H2O -> Lys-Ala + 4-methoxy-2-naphthylamine (poor substrate) [Homo sapiens, Rattus norvegicus]; enzyme prefers a hydrophobic residue at P1 position [Homo sapiens, Rattus norvegicus]
Metals and ions: Co2+ (activation up to 2fold at micromolar concentrations) [Homo sapiens]; Co2+ (activation up to 50% at 0.001-0.0001 mM, inbhibitory above 0.002 mM) [Rattus norvegicus]
Inhibitors (-): amastatin (30% inhibition at 0.1 mM) [Rattus norvegicus]; angiotensin II [Homo sapiens, Rattus norvegicus]; angiotensin III [Homo sapiens, Rattus norvegicus]; bestatin (10% inhibition at 0.1 mM) [Homo sapiens]; bestatin (35% inhibition at 0.1 mM) [Rattus norvegicus]; Co2+ (activation up to 50% at 0.001-0.0001 mM, inbhibitory above 0.002 mM) [Rattus norvegicus]; E-64 (i.e. L-trans-epoxysuccinyl-leucylamido(4-guanidino)butane, 10% inhibition at 0.1 mM) [Rattus norvegicus]; EDTA (67% inhibition at 5 mM) [Homo sapiens]; Gly-Gly-Phe-Leu (fragment of Leu-enkephalin) [Homo sapiens, Rattus norvegicus]; His-Phe-Arg-Trp (fragment of alpha-melanocyte-stimulating hormone) [Homo sapiens, Rattus norvegicus]; Leu-Trp-Met-Arg-Phe [Homo sapiens, Rattus norvegicus]; leupeptin (10% inhibition at 0.1 mM) [Homo sapiens]; Lys-Val-Ile-Leu-Phe (fragment of hydra head activator) [Homo sapiens, Rattus norvegicus]; Nalpha-tosyl-L-Phe-chloromethyl ketone (60% inhibition at 0.1 mM) [Rattus norvegicus]; o-phenanthroline (93% inhibition at 1 mM) [Homo sapiens]; o-phenanthroline (50% inhibition at 0.1 mM) [Rattus norvegicus]; PMSF (40% inhibition at 1 mM) [Rattus norvegicus]; probestin (85% inhibition at 0.1 mM) [Rattus norvegicus]; Proctolin [Homo sapiens, Rattus norvegicus]; puromycin (15% inhibition at 0.1 mM) [Rattus norvegicus]; Tyr-Gly-Gly-Phe-Leu (Leu-enkephalin) [Homo sapiens, Rattus norvegicus]; Tyr-Gly-Gly-Phe-Met (Met-enkephalin) [Homo sapiens, Rattus norvegicus]; Zn2+ (50% inhibition at 0.032 mM) [Homo sapiens]; Zn2+ (50% inhibition at 0.001 mM) [Rattus norvegicus]
Ki: 0.000024 mM for angiotensin III (37°C, pH 7.4) [Rattus norvegicus]; 0.00009 mM for angiotensin III (37°C, pH 7.4) [Homo sapiens]; 0.00009 mM for Leu-Trp-Met-Arg-Phe (37°C, pH 7.4) [Homo sapiens]; 0.00013 mM for Leu-Trp-Met-Arg-Phe (37°C, pH 7.4) [Rattus norvegicus]; 0.00015 mM for Proctolin (37°C, pH 7.4) [Homo sapiens]; 0.00021 mM for Lys-Val-Ile-Leu-Phe (37°C, pH 7.4) [Homo sapiens]; 0.0004 mM for Lys-Val-Ile-Leu-Phe (37°C, pH 7.4) [Rattus norvegicus]; 0.00043 mM for Proctolin (37°C, pH 7.4) [Rattus norvegicus]; 0.00066 mM for angiotensin II (37°C, pH 7.4) [Rattus norvegicus]; 0.00083 mM for angiotensin II (37°C, pH 7.4) [Homo sapiens]; 0.0065 mM for His-Phe-Arg-Trp (37°C, pH 7.4) [Homo sapiens]; 0.01 mM for His-Phe-Arg-Trp (37°C, pH 7.4) [Rattus norvegicus]; 0.027 mM for Tyr-Gly-Gly-Phe-Leu (37°C, pH 7.4) [Homo sapiens]; 0.027 mM for Tyr-Gly-Gly-Phe-Met (37°C, pH 7.4) [Homo sapiens]; 0.0337 mM for Tyr-Gly-Gly-Phe-Leu (37°C, pH 7.4) [Rattus norvegicus]; 0.0343 mM for Tyr-Gly-Gly-Phe-Met (37°C, pH 7.4) [Rattus norvegicus]; 0.05 mM for Gly-Gly-Phe-Leu (37°C, pH 7.4) [Homo sapiens]; 0.074 mM for Gly-Gly-Phe-Leu (37°C, pH 7.4) [Rattus norvegicus]
KM: 0.00621 mM for Arg-Arg-2-naphthylamide (pH 7.4, 37°C) [Homo sapiens]; 0.00651 mM for Arg-Arg-2-naphthylamide (pH 7.4, 37°C) [Rattus norvegicus]; 0.00788 mM for Arg-Arg-2-naphthylamide (pH 8.0, 37°C) [Rattus norvegicus]
Source tissue: erythrocyte [Homo sapiens, Rattus norvegicus]
Subunits: x * 82500, mass spectrometry [Homo sapiens]
Molecular weight: 82500 Da (x * 82500, mass spectrometry) [Homo sapiens]
pH optimum: 7.4 (45% of maximal activity) [Homo sapiens, Rattus norvegicus]; 8 [Rattus norvegicus]; 8 (80% of maximal activity) [Homo sapiens]; 8.7-8.8 [Homo sapiens]

Yamamoto, Y.; Hashimoto, J.i.; Shimamura, M.; Yamaguchi, T.; Hazato, T. Characterization of tynorphin, a potent endogenous inhibitor of dipeptidyl peptidaseIII (2000), Peptides, 21, 503-508.
Organisms: Platyrrhini
Inhibitors (-): tynorphin (i.e. VVYPW, 50% inhibition at 0.000086 mM, competitive)
Ki: 0.000075 mM for tynorphin (37°C, pH 7.4)
Source tissue: brain

Chiba, T.; Li, Y.H.; Yamane, T.; Ogikubo, O.; Fukuoka, M.; Arai, R.; Takahashi, S.; Ohtsuka, T.; Ohkubo, I.; Matsui, N. Inhibition of recombinant dipeptidyl peptidase III by synthetic hemorphin-like peptides (2003), Peptides, 24, 773-778.
Organisms: Platyrrhini
Inhibitors (-): IVYPW (hemorphin.like peptide, non-competitive, 50% inhibition at 0.00016 mM); structural requirements for inhibition by hemorphin-like peptides; WVYPW (hemorphin.like peptide, non-competitive, 50% inhibition at 0.00024 mM)
Ki: 0.0001 mM for IVYPW; 0.00013 mM for WVYPW
Source tissue: brain

Mazzocco, C.; Gillibert-Duplantier, J.; Neaud, V.; Fukasawa, K.M.; Claverol, S.; Bonneu, M.; Puiroux, J. Identification and characterization of two dipeptidyl-peptidase III isoforms in Drosophila melanogaster (2006), FEBS J., 273, 1056-1064.
Organisms: Drosophila melanogaster
Protein: DppIII (Q9VHR8)
Substrates and products: Arg-Tyr-Leu-Pro-Thr + H2O -> Arg-Tyr + Leu-Pro-Thr; proctolin + H2O -> Arg-Tyr + Leu-Pro-Thr; Tyr-Gly-Gly-Phe-Met + H2O -> ?
Metals and ions: Co2+ (516% activity in the presence of 0.1 mM Co2+, 758% activity in the presence of 1 mM Co2+)
Inhibitors (-): EGTA (96% inhibition in the presence of 1 mM EGTA, but 110% activity in the presence of the two inhibitors 1 mM EGTA and 1 mM Zn2+); tynorphin (Val-Val-Tyr-Pro-Trp, 10 microM, 99% inhibition); Zn2+ (19% inhibition in the presence of 0.1 mM Zn2+, 99.8% inhibition in the presence of 1 mM Zn2+)
KM: 0.0045 mM for Proctolin; 0.0419 mM for Tyr-Gly-Gly-Phe-Met
Source tissue: central nervous system (in larva)
Molecular weight: 82000 Da (SDS-PAGE and Western blot); 89000 Da (SDS-PAGE and Western blot)
Purification: Hi-Trap Q Sepharose chromatography

Agic, D.; Hranjec, M.; Jajcanin, N.; Starcevic, K.; Karminski-Zamola, G.; Abramic, M. Novel amidino-substituted benzimidazoles: synthesis of compounds and inhibition of dipeptidyl peptidase III (2007), Bioorg. Chem., 35, 153-169.
Organisms: Homo sapiens
Substrates and products: Arg-Arg-2-naphthylamide + H2O -> Arg-Arg + 2-naphthylamine
Metals and ions: Zn2+
Inhibitors (-): 1,3-di-[5-(2-imidazolinyl)-2-benzimidazolyl]-2,4-di-o-chlorophenyl-cyclobutane dihydrochloride; 1,3-di-[5-(2-imidazolinyl)-2-benzimidazolyl]-2,4-di-phenyl-cyclobutane dihydrochloride; 1,3-di-[5-(2-imidazolinyl)-2-benzoimidazolyl]-2,4-di-(2-furyl)-cyclobutane dihydrochloride; 1,3-di-[5-(2-imidazolinyl)-2-benzoimidazolyl]-2,4-di-(2-thienyl)-cyclobutane dihydrochloride; 1,3-di-[5-(2-imidazolinyl)-2-benzoimidazolyl]-2,4-di-(2-thienyl)-cyclobutanedihydrochloride; 1,3-di-[5-(N-amidino)-2-benzimidazolyl]-2,4-di-o-chlorophenyl-cyclobutane dihydrochloride; 1,3-di-[5-(N-amidino)-2-benzimidazolyl]-2,4-di-phenyl-cyclobutane dihydrochloride; 1,3-di-[5-(N-isopropylamidino)-2-benzimidazolyl]-2,4-di-o-chlorophenyl-cyclobutane dihydrochloride; 1,3-di-[5-(N-isopropylamidino)-2-benzimidazolyl]-2,4-di-o-chlorophenylcyclobutane dihydrochloride; 1,3-di-[5-(N-isopropylamidino)-2-benzimidazolyl]-2,4-di-phenyl-cyclobutane dihydrochloride; 2-(3H-imidazol-4-yl)-1H-benzoimidazole-5-carboxamidine hydrochloride (complete inhibition at 0.1 mM); 2-(3H-imidazol-4-yl)-1H-benzoimidazole-5-imidazolinylamidine hydrochloride (complete inhibition at 0.1 mM); 2-[(E)-2-phenylethenyl]-1H-benzimidazole; 6-(4,5-dihydro-1H-imidazol-2-yl)-2-[(E)-2-phenylethenyl]-1H-benzimidazole
Ki: 0.0002 mM for 1,3-di-[5-(2-imidazolinyl)-2-benzimidazolyl]-2,4-di-phenyl-cyclobutane dihydrochloride
IC50: 0.001 mM for 1,3-di-[5-(2-imidazolinyl)-2-benzoimidazolyl]-2,4-di-(2-thienyl)-cyclobutane dihydrochloride; 0.0017 mM for 1,3-di-[5-(2-imidazolinyl)-2-benzimidazolyl]-2,4-di-o-chlorophenyl-cyclobutane dihydrochloride; 0.0017 mM for 1,3-di-[5-(2-imidazolinyl)-2-benzimidazolyl]-2,4-di-o-chlorophenyl-cyclobutane dihydrochloride (at pH 7.4 for 10 min at 25°C); 0.0028 mM for 1,3-di-[5-(2-imidazolinyl)-2-benzimidazolyl]-2,4-di-phenyl-cyclobutane dihydrochloride; 0.0028 mM for 1,3-di-[5-(2-imidazolinyl)-2-benzimidazolyl]-2,4-di-phenyl-cyclobutane dihydrochloride (at pH 7.4 for 10 min at 25°C); 0.0056 mM for 1,3-di-[5-(N-amidino)-2-benzimidazolyl]-2,4-di-phenyl-cyclobutane dihydrochloride; 0.0056 mM for 1,3-di-[5-(N-amidino)-2-benzimidazolyl]-2,4-di-phenyl-cyclobutane dihydrochloride (at pH 7.4 for 10 min at 25°C); 0.006 mM for 1,3-di-[5-(N-isopropylamidino)-2-benzimidazolyl]-2,4-di-o-chlorophenyl-cyclobutane dihydrochloride; 0.006 mM for 1,3-di-[5-(N-isopropylamidino)-2-benzimidazolyl]-2,4-di-o-chlorophenylcyclobutane dihydrochloride (at pH 7.4 for 10 min at 25°C); 0.007 mM for 1,3-di-[5-(N-amidino)-2-benzimidazolyl]-2,4-di-o-chlorophenyl-cyclobutane dihydrochloride; 0.007 mM for 1,3-di-[5-(N-amidino)-2-benzimidazolyl]-2,4-di-o-chlorophenyl-cyclobutane dihydrochloride (at pH 7.4 for 10 min at 25°C); 0.008 mM for 1,3-di-[5-(2-imidazolinyl)-2-benzoimidazolyl]-2,4-di-(2-furyl)-cyclobutane dihydrochloride; 0.008 mM for 1,3-di-[5-(2-imidazolinyl)-2-benzoimidazolyl]-2,4-di-(2-furyl)-cyclobutane dihydrochloride (at pH 7.4 for 10 min at 25°C); 0.01 mM for 1,3-di-[5-(N-isopropylamidino)-2-benzimidazolyl]-2,4-di-phenyl-cyclobutane dihydrochloride; 0.01 mM for 6-(4,5-dihydro-1H-imidazol-2-yl)-2-[(E)-2-phenylethenyl]-1H-benzimidazole; 0.01 mM for 1,3-di-[5-(2-imidazolinyl)-2-benzoimidazolyl]-2,4-di-(2-thienyl)-cyclobutanedihydrochloride (at pH 7.4 for 10 min at 25°C); 0.01 mM for 1,3-di-[5-(N-isopropylamidino)-2-benzimidazolyl]-2,4-di-phenyl-cyclobutane dihydrochloride (at pH 7.4 for 10 min at 25°C, IC50 above 0.01 mM); 0.018 mM for 2-(3H-imidazol-4-yl)-1H-benzoimidazole-5-imidazolinylamidine hydrochloride; 0.018 mM for 2-(3H-imidazol-4-yl)-1H-benzoimidazole-5-imidazolinylamidine hydrochloride (at pH 7.4 for 10 min at 25°C); 0.053 mM for 2-(3H-imidazol-4-yl)-1H-benzoimidazole-5-carboxamidine hydrochloride; 0.053 mM for 2-(3H-imidazol-4-yl)-1H-benzoimidazole-5-carboxamidine hydrochloride (at pH 7.4 for 10 min at 25°C); 0.1 mM for 2-[(E)-2-phenylethenyl]-1H-benzimidazole
Source tissue: erythrocyte
pH optimum: 7.4 (activity assay)
Temperature optimum: 37 °C (activity assay)
Purification: human DPP III is purified from healthy blood donor erythrocytes
Names used: dipeptidyl aminopeptidase III; dipeptidyl aminopeptidase III (formerly); dipeptidyl arylamidase III; dipeptidyl arylamidase III (formerly); dipeptidyl peptidase III; DPP III; enkephalinase B

Wattiaux, R.; Wattiaux-de Coninck, S.; Thirion, J.; Gasingirwa, M.C.; Jadot, M. Lysosomes and Fas-mediated liver cell death (2007), Biochem. J., 403, 89-95.
Organisms: Homo sapiens
Substrates and products: Arg-Arg-naphthylamide + H2O -> ? (substrate used in the activity assay)
Activators (+): aFas (anti-fas antibody, aFas treated cells release lysosomal hydrolases into the culture medium)
Localisation: cytosol; lysosome
Source tissue: JURKAT cell
pH optimum: 8 (activity assay)
Application: medicine (knowing whether lysosomal enzymes are involved in vivo in the Fas apoptotic pathway may be of some help to explore specific therapeutic targets for cell death inhibition in several severe liver pathologies)
Names used: dipeptidyl-peptidase III; DPPIII

Barsun, M.; Jajcanin, N.; Vukeli?, B.; Spoljari?, J.; Abrami?, M. Human dipeptidyl peptidase III acts as a post-proline-cleaving enzyme on endomorphins (2007), Biol. Chem., 388, 343-348.
Organisms: Homo sapiens
Substrates and products: Arg-Arg-2-naphthylamide + H2O -> Arg-Arg + 2-naphthylamine (substrate used in the activity assay); Tyr-Pro-Trp-Phe-NH2 + H2O -> Tyr-Pro + Trp-Phe-NH2 (endomorphin-1)
Metals and ions: Zn2+
Inhibitors (-): Gly-Gly-Phe-Leu (enkephalin fragment); Leu-Val-Val-Tyr-Pro-Trp-Thr-Gln-Arg (Leu-valorphin-Arg); Tyr(SO3H)-Gly-Gly-Phe-Leu; Tyr-Ala-Gly-Phe-Leu (Ala2-Leu-enkephalin); Tyr-D-Ala-Gly-Phe-Leu (D-Ala2-Leu-enkephalin); Tyr-Gly-Gly-Phe (enkephalin fragment); Tyr-Gly-Gly-Phe-Leu (Leu-enkephalin); Tyr-Gly-Gly-Phe-Leu-Arg-Arg-Ile (dynorphin A 1-8); Tyr-Pro-Phe-Phe-NH2 (endomorphin-2); Tyr-Pro-Phe-Val-Glu-Pro-Ile (human beta-casomorphin); Tyr-Pro-Trp-Phe-NH2 (endomorphin-1); Val-Val-Tyr-Pro-Trp-Thr-Gln (valorphin)
Ki: 0.000049 mM for Val-Val-Tyr-Pro-Trp-Thr-Gln; 0.000375 mM for Tyr-Ala-Gly-Phe-Leu; 0.00056 mM for Tyr-Pro-Phe-Val-Glu-Pro-Ile; 0.00249 mM for Tyr-Pro-Phe-Phe-NH2; 0.00341 mM for Leu-Val-Val-Tyr-Pro-Trp-Thr-Gln-Arg; 0.00365 mM for Tyr-Gly-Gly-Phe-Leu; 0.004 mM for Tyr-Gly-Gly-Phe; 0.005 mM for Tyr-Pro-Trp-Phe-NH2; 0.0235 mM for Gly-Gly-Phe-Leu; 0.027 mM for Tyr-D-Ala-Gly-Phe-Leu; 0.0434 mM for Tyr(SO3H)-Gly-Gly-Phe-Leu; 0.0699 mM for Tyr-Gly-Gly-Phe-Leu-Arg-Arg-Ile
KM: 0.0081 mM for Tyr-Pro-Trp-Phe-NH2 (endomorphin-1); 0.0222 mM for Arg-Arg-2-naphthylamide
kcat: 2-8 s-1 for Arg-Arg-2-naphthylamide; 5 s-1 for Tyr-Pro-Trp-Phe-NH2 (endomorphin-1)
Specific activity: 87.5 µmol/min/mg (in the presence of 10 microM CoCl2)
Source tissue: cerebrospinal fluid; erythrocyte; spinal cord (superficial laminae of the spinal cord dorsal horn)
Subunits: monomer
Molecular weight: 82000 Da (determined by PAGE, native and denaturing conditions)
pH optimum: 7.4 (physiological condition, determination of Ki values and kinetic parameters of the hydrolysis of endomorphin-1); 8.6 (assay condition with the synthetic substrate Arg-Arg-2-naphthylamide, determination of specific activity)
Temperature optimum: 37 °C
pI: 4.5
Purification: the protein is purified from human erythrocytes
Names used: dipeptidyl arylamidase III; dipeptidyl peptidase III; DPP III

Salopek-Sondi, B.; Vukelic, B.; Spoljaric, J.; Simaga, S.; Vujaklija, D.; Makarevic, J.; Jajcanin, N.; Abramic, M. Functional tyrosine residue in the active center of human dipeptidyl peptidase III (2008), Biol. Chem., 389, 163-167.
Organisms: Homo sapiens
Protein: DPP3 (Q9NY33)
Substrates and products: Arg-Arg-2-naphthylamide + H2O -> Arg-Arg + 2-naphthylamine (substrate used in the activity assay)
Metals and ions: Zn2+
Inhibitors (-): Tyr-Phe-NHOH
Ki: 0.000146 mM for Tyr-Phe-NHOH (wild-type DPP III at pH 8.0); 0.000234 mM for Tyr-Phe-NHOH (mutant Y318F at pH 8.0)
KM: 0.008 mM for Arg-Arg-2-naphthylamide (mutant Y644F); 0.0084 mM for Arg-Arg-2-naphthylamide (wild-type enzyme); 0.0104 mM for Arg-Arg-2-naphthylamide (mutant Y318F); 0.0114 mM for Arg-Arg-2-naphthylamide (mutant Y395F)
kcat: 0.31 s-1 for Arg-Arg-2-naphthylamide (mutant Y318F); 8 s-1 for Arg-Arg-2-naphthylamide (mutant Y395F); 27.3 s-1 for Arg-Arg-2-naphthylamide (mutant Y644F); 31.5 s-1 for Arg-Arg-2-naphthylamide (wild-type enzyme)
Source tissue: erythrocyte
Variants: Y318F (the potential functional role of the well-conserved tyrosine 318 residue in the active center of human DPP III is investigated); Y395F (the potential functional role of the well-conserved tyrosine 395 residue in the active center of human DPP III is investigated); Y644F (the potential functional role of the well-conserved tyrosine 644 residue in the active center of human DPP III is investigated)
Molecular weight: 82000 Da (predicted, and verified by SDS-PAGE and Western Blot analysis, purified human erythtocyte DPP III and recombinant DPP III)
pH optimum: 8.6 (activity assay)
Temperature optimum: 25 °C (activity assay)
Cloning: into the pET21b vector for expression in Escherichia coli BL21DE3RIL+ cells
Purification: by gel filtration on a Sephacryl S-200 column, followed by FPLC on a Mono Q column, recombinant and human erythtocyte DPP III is purified
Names used: dipeptidyl peptidase III